Organism: Pseudomonas aeruginosa (strain ATCC 15692 / DSM 22644 / CIP 104116 / JCM 14847 / LMG 12228 / 1C / PRS 101 / PAO1)

Sub-pathway: UDP-4-deoxy-4-formamido-beta-L-arabinose from UDP-alpha-D-glucuronate
Step 1 of 3: Bifunctional polymyxin resistance protein ArnA, gene arnA (PA3554), UniProt Q9HY63, EC 2.1.2.13, 1.1.1.305
  UDP-alpha-D-glucuronate + NAD(+) = UDP-beta-L-threo-pentopyranos-4-ulose + CO2 + NADH [RHEA:24702]
  UDP-4-amino-4-deoxy-beta-L-arabinose + (6R)-10-formyltetrahydrofolate = UDP-4-deoxy-4-formamido-beta-L-arabinose + (6S)-5,6,7,8-tetrahydrofolate + H(+) [RHEA:24706]
  Function: Bifunctional enzyme that catalyzes the oxidative decarboxylation of UDP-glucuronic acid (UDP-GlcUA) to UDP-4-keto-arabinose (UDP-Ara4O) and the addition of a formyl group to UDP-4-amino-4-deoxy-L-arabinose (UDP-L-Ara4N) to form UDP-L-4-formamido-arabinose (UDP-L-Ara4FN). The modified arabinose is attached to lipid A and is required for resistance to polymyxin and cationic antimicrobial peptides.
  Evidence for the pathway: by sequence model
Step 2 of 3: UDP-4-amino-4-deoxy-L-arabinose--oxoglutarate aminotransferase, gene arnB (PA3552), UniProt Q9HY65, EC 2.6.1.87
  UDP-4-amino-4-deoxy-beta-L-arabinose + 2-oxoglutarate = UDP-beta-L-threo-pentopyranos-4-ulose + L-glutamate [RHEA:24710]
  Cofactors: pyridoxal 5'-phosphate
  Evidence for the pathway: by sequence model
Step 3 of 3: Bifunctional polymyxin resistance protein ArnA, gene arnA (PA3554), UniProt Q9HY63, EC 2.1.2.13, 1.1.1.305
  UDP-alpha-D-glucuronate + NAD(+) = UDP-beta-L-threo-pentopyranos-4-ulose + CO2 + NADH [RHEA:24702]
  UDP-4-amino-4-deoxy-beta-L-arabinose + (6R)-10-formyltetrahydrofolate = UDP-4-deoxy-4-formamido-beta-L-arabinose + (6S)-5,6,7,8-tetrahydrofolate + H(+) [RHEA:24706]
  Function: Bifunctional enzyme that catalyzes the oxidative decarboxylation of UDP-glucuronic acid (UDP-GlcUA) to UDP-4-keto-arabinose (UDP-Ara4O) and the addition of a formyl group to UDP-4-amino-4-deoxy-L-arabinose (UDP-L-Ara4N) to form UDP-L-4-formamido-arabinose (UDP-L-Ara4FN). The modified arabinose is attached to lipid A and is required for resistance to polymyxin and cationic antimicrobial peptides.
  Evidence for the pathway: by sequence model

Pathway: UDP-4-deoxy-4-formamido-beta-L-arabinose biosynthesis (nucleotide-sugar biosynthesis) in Pseudomonas aeruginosa (strain ATCC 15692 / DSM 22644 / CIP 104116 / JCM 14847 / LMG 12228 / 1C / PRS 101 / PAO1).
